Organism: Clostridia-3
Source: RegPrecise 3
Regulator type: Transcription factor
Genomes: Dorea formicigenerans ATCC 27755 (3 genes); Clostridium scindens ATCC 35704 (5 genes); Ruminococcus gnavus ATCC 29149 (3 genes); Clostridium nexile DSM 1787 (5 genes); Blautia hansenii DSM 20583 (3 genes)
Most common sites: ATTGTATTGCTCAGATAGTACAAT, ATTGTACTAAGTTTATAATACAGT, ATTGTACTATATAGATAATACAAC, ATTGTATTACATATATAGTACAGT, ATTGTATTAACTCAATAATACATT, ATTGTATTATATATTTAATACAAA

Regulated gene orthologs, most conserved first:
- yhcF (Transcriptional regulator, GntR family): 5 of 5 genomes (DORFOR_00789, CLOSCI_00067, RUMGNA_02108, CLONEX_00374, BLAHAN_00454)
- yhcG (ABC-type multidrug transport system, ATPase component): 5 of 5 genomes (DORFOR_00790, CLOSCI_00066, RUMGNA_02107, CLONEX_00375, BLAHAN_00455)
- yhcI (ABC-type multidrug transport system, permease component): 5 of 5 genomes (DORFOR_00791, CLOSCI_00065, RUMGNA_02106, CLONEX_00376, BLAHAN_00456)
- BLAHAN_01094 (ABC-type multidrug transport system, ATPase component): 2 of 5 genomes (CLOSCI_01184, CLONEX_00079)
- BLAHAN_01093 (ABC-type multidrug transport system, permease component): 2 of 5 genomes (CLOSCI_01183, CLONEX_00080)

Regulog: YhcF - Clostridia-3
Biological process: Multidrug resistance; Multidrug efflux
Regulator family: GntR/Others
